Curated chemical-gene interactions, Comparative Toxicogenomics Database
Organism: Rattus norvegicus

The compound results in decreased expression of mRNA:
- Sirt1 (PMID 22968147)

The compound results in decreased expression of protein:
- Sirt1 (PMID 22968147)

Interactions in context:
- AGT protein affects the localization of the compound (PMID 19109942)
- Losartan inhibits the reaction [AGT protein affects the localization of the compound] (PMID 19109942)
- [(4-(m-Chlorophenylcarbamoyloxy)-2-butynyl)trimethylammonium Chloride binds to CHRM1 protein] which results in increased oxidation of the compound (PMID 18991861)
- [muscarinic toxin 7 binds to and results in decreased activity of CHRM1 protein] inhibits the reaction [Amphetamine results in increased oxidation of the compound] (PMID 18991861)
- GH1 protein promotes the reaction [CGP 12177 results in increased metabolism of the compound] (PMID 14981226)
- GH1 protein promotes the reaction [Colforsin results in increased metabolism of the compound] (PMID 14981226)
- GH1 protein promotes the reaction [Dobutamine results in increased metabolism of the compound] (PMID 14981226)
- the compound promotes the reaction [sesamol inhibits the reaction [Carbon Tetrachloride results in increased expression of TNF protein]] (PMID 25410024)

Effects on cell and tissue processes:
- [[tributyltin affects cellular response to cold] which affects lipid homeostasis] which results in decreased abundance of the compound, in Adipose Tissue, Brown (PMID 36638932)
- the compound promotes the reaction [sesamol inhibits the reaction [Carbon Tetrachloride affects glutathione metabolic process]], in Liver (PMID 25410024)
- the compound promotes the reaction [sesamol inhibits the reaction [[Carbon Tetrachloride affects glutathione metabolic process] which results in decreased abundance of Glutathione]], in Liver (PMID 25410024)
- [sesamol co-treated with the compound] affects glutathione metabolic process, in Liver (PMID 25410024)
- [[sesamol co-treated with the compound] affects glutathione metabolic process] which results in increased abundance of Glutathione, in Liver (PMID 25410024)
- Silybin inhibits the reaction [[Zidovudine affects lipid biosynthetic process] which results in increased abundance of the compound], in Serum (PMID 25586000)
- [Zidovudine affects lipid biosynthetic process] which results in increased abundance of the compound, in Serum (PMID 25586000)
- [bisphenol A affects lipid homeostasis] which results in decreased abundance of the compound, in Liver (PMID 33243495)
- [stevioside results in increased lipid homeostasis] which results in decreased abundance of the compound, in Serum (PMID 21089163)
- [tributyltin affects lipid homeostasis] which results in increased abundance of the compound, in Adipose Tissue, Brown (PMID 36638932)
- [Ethanol affects lipid metabolic process] which results in increased abundance of the compound, in Serum (PMID 33645892)
- Tramadol promotes the reaction [[Ethanol affects lipid metabolic process] which results in increased abundance of the compound], in Serum (PMID 33645892)
- the compound promotes the reaction [sesamol inhibits the reaction [Carbon Tetrachloride results in increased lipid oxidation]], in Liver (PMID 25410024)
- the compound promotes the reaction [sesamol inhibits the reaction [[Carbon Tetrachloride results in increased lipid oxidation] which results in increased abundance of Malondialdehyde]], in Liver (PMID 25410024)
- the compound promotes the reaction [sesamol inhibits the reaction [Carbon Tetrachloride results in decreased positive regulation of superoxide dismutase activity]], in Liver (PMID 25410024)

Compound: Lipids (MeSH D008055)
